Transport systems of one family in the Transporter Classification Database (Putative transport proteins).

NilB; 14 β-TMSs (Bhasin et al., 2012)
  Example: NilB of Xenorhabdus nematophila (Q8RLV4) [Gram-negative bacteria]

OmpU
  Example: OmpU of Neisseria meningitidis (Q5F674) [Gram-negative bacteria]

Outer membrane protein, OMP
  Example: OMP of Mannheimia haemolytica (E2PBK0) [Gram-negative bacteria]

Outer membrane protein, OMP
  Example: OMP of Taylorella equigenitalia (E8UCW3) [Gram-negative bacteria]

Putative porin of 415 aas
  Example: Putative porin of Bibersteinia trehalosi [Proteobacteria]
  Substrates: molecule

The entry described above is The DUF805 or PF05656 (DUF805) Family (TC 9.B.24).